Reaction: Phenolphthalein diphosphate (MNXM168869) + H2O (WATER) = phenolphthalein (MNXM74930) + 2 phosphate (MNXM9)
Not balanced or not checked.
Compounds:
- Phenolphthalein diphosphate (MNXM168869; sabiorkM:23369), C20H16O10P2, charge 0, SMILES O=C1OC(C2=CC=C(OP(=O)(O)O)C=C2)(C2=CC=C(OP(=O)(O)O)C=C2)C2=CC=CC=C12
- H2O (WATER; mnx:WATER), H2O, charge 0, SMILES [H]O[H]
- phenolphthalein (MNXM74930; chebi:34914), C20H14O4, charge 0, SMILES O=C1OC(C2=CC=C(O)C=C2)(C2=CC=C(O)C=C2)C2=C1C=CC=C2
- phosphate (MNXM9; chebi:43474), HO4P, charge -2, SMILES [H]OP(=O)([O-])[O-]

The same reaction in each source database:
- SABIO-RK: H2O + Phenolphthalein diphosphate = 2 Phosphate + Phenolphthalein

Names: acid phosphatase
EC numbers: 3.1.3.2 (acid phosphatase)
Source identifiers: SABIO-RK 9583
MetaNetX MNXR133819
